MNXR162819: Triacylglycerol acylhydrolase (20:5(5Z,8Z,11Z,14Z,17Z)/20:5(5Z,8Z,11Z,14Z,17Z)/18:2(9Z,12Z))

Reaction: 1,2-Diacyl-sn-glycerol(20:5(5Z,8Z,11Z,14Z,17Z)/20:5(5Z,8Z,11Z,14Z,17Z)) + (9Z,12Z)-octadecadienoate = Triacylglycerol (20:5(5Z,8Z,11Z,14Z,17Z)/20:5(5Z,8Z,11Z,14Z,17Z)/18:2(9Z,12Z)) + H2O
Not balanced or not checked.

The same reaction in each source database:
- BiGG TAGAH_EPA_EPA_LNA_c (Triacylglycerol acylhydrolase (20:5(5Z,8Z,11Z,14Z,17Z)/20:5(5Z,8Z,11Z,14Z,17Z)/18:2(9Z,12Z))): H+ + Linoleic acid (all cis C18:2) n-6 + 1,2-Diacyl-sn-glycerol(20:5(5Z,8Z,11Z,14Z,17Z)/20:5(5Z,8Z,11Z,14Z,17Z)) = H2O H2O + Triacylglycerol (20:5(5Z,8Z,11Z,14Z,17Z)/20:5(5Z,8Z,11Z,14Z,17Z)/18:2(9Z,12Z))
